MNXR121976: reaction in the MetaNetX namespace

Reaction: Gibberellin A4 (MNXM1364183) + CO2 (MNXM13) + 4 an oxidized flavin (MNXM729100) + 6 H2O (WATER) = gibberellin A14 (MNXM3604) + 4 a reduced flavin (MNXM728238) + 4 O2 (MNXM735438)
Not balanced or not checked.
Compounds:
- Gibberellin A4 (MNXM1364183; keggC:C11864), C19H24O5, charge 0, SMILES C=C1C[C@]23C[C@H]1CC[C@H]2[C@@]12CC[C@H](O)[C@](C)(C(=O)O1)[C@H]2[C@@H]3C(=O)O
- CO2 (MNXM13; chebi:16526), CO2, charge 0, SMILES O=C=O
- an oxidized flavin (MNXM729100; chebi:60531), C12H8N4O2*, charge -1, SMILES [*]N1C2=CC(C)=C(C)C=C2N=C2C(=O)[N-]C(=O)N=C21
- H2O (WATER; mnx:WATER), H2O, charge 0, SMILES [H]O[H]
- gibberellin A14 (MNXM3604; chebi:143961), C20H26O5, charge -2, SMILES C=C1C[C@]23C[C@H]1CC[C@H]2[C@]1(C)CC[C@H](O)[C@@](C)(C(=O)[O-])[C@H]1[C@@H]3C(=O)[O-]
- a reduced flavin (MNXM728238; chebi:62787), C12H11N4O2*, charge 0, SMILES [*]N1C2=CC(C)=C(C)C=C2NC2=C1NC(=O)NC2=O
- O2 (MNXM735438; chebi:15379), O2, charge 0, SMILES O=O
EC numbers: 1.14.14

The same reaction in each source database:
- MetaCyc RXN-7619: gibberellin A14 + 4 dioxygen + 4 a reduced [NADPH-hemoprotein reductase] + H+ => gibberellin A4 + CO2 + 4 an oxidized [NADPH-hemoprotein reductase] + 6 H2O
